# deacetoxycephalosporin-C hydroxylase
EC 1.14.11.26
Class: Oxidoreductases > Acting on paired donors, with incorporation or reduction of molecular oxygen > With 2-oxoglutarate as one donor, and incorporation of one atom of oxygen into each donor
Systematic name: deacetoxycephalosporin-C,2-oxoglutarate:oxygen oxidoreductase (3-hydroxylating)
Also called: deacetylcephalosporin C synthase; 3'-methylcephem hydroxylase; DACS; DAOC hydroxylase; deacetoxycephalosporin C hydroxylase

Reaction
  deacetoxycephalosporin C + 2-oxoglutarate + O2 = deacetylcephalosporin C + succinate + CO2

Reactions in KEGG
  Deacetylcephalosporin C + Succinate + CO2 <=> Deacetoxycephalosporin C + 2-Oxoglutarate + Oxygen (R05229)

Substrates
  deacetoxycephalosporin C; 2-oxoglutarate; O2

Products
  deacetylcephalosporin C; succinate; CO2

Pathways
  Penicillin and cephalosporin biosynthesis (map00311)
  Metabolic pathways (map01100)
  Biosynthesis of secondary metabolites (map01110)

Comment
  Requires iron(II). The enzyme can also use 3-exomethylenecephalosporin C as a substrate to form deacetoxycephalosporin C, although more slowly [2]. In Acremonium chrysogenum, the enzyme forms part of a bifunctional protein along with EC 1.14.20.1, deactoxycephalosporin-C synthase. It is a separate enzyme in Streptomyces clavuligerus.

Orthologs
  deacetoxycephalosporin-C hydroxylase (cefF, K12745)

History
  EC 1.14.11.26 created 2005

References
  Dotzlaf JE and Yeh WK. Copurification and characterization of deacetoxycephalosporin C synthetase/hydroxylase from Cephalosporium acremonium. J Bacteriol 169:1611-8 (1987) PMID:3558321
  Baker BJ et al. Deacetoxycephalosporin C hydroxylase of Streptomyces clavuligerus. Purification, characterization, bifunctionality, and evolutionary implication. J Biol Chem 266:5087-93 (1991) PMID:2002049
  Coque JJ et al. Characterization of the cefF gene of Nocardia lactamdurans encoding a 3'-methylcephem hydroxylase different from the 7-cephem hydroxylase. Appl Microbiol Biotechnol 44:605-9 (1996) PMID:8703431
  Ghag SK et al. Refolding and purification of Cephalosporium acremonium deacetoxycephalosporin C synthetase/hydroxylase from granules of recombinant Escherichia coli. Biotechnol Appl Biochem 24 ( Pt 2):109-19 (1996) PMID:8865604
  Lloyd MD et al. Controlling the substrate selectivity of deacetoxycephalosporin/deacetylcephalosporin C synthase. J Biol Chem 279:15420-6 (2004) PMID:14734549
  Wu XB et al. C-terminus mutations of Acremonium chrysogenum deacetoxy/deacetylcephalosporin C synthase with improved activity toward penicillin analogs. FEMS Microbiol Lett 246:103-10 (2005) PMID:15869968
  Martin JF et al. Expression of genes and processing of enzymes for the biosynthesis of penicillins and cephalosporins. Antonie Van Leeuwenhoek 65:227-43 (1994) PMID:7847890
